copper(II) perchlorate
Homo sapiens, Comparative Toxicogenomics Database, MeSH C062280

Effects on cell and tissue processes:
- [[copper(II) perchlorate results in increased abundance of Copper] which results in increased susceptibility to dehydrodieugenol] which affects cellular copper ion homeostasis, in MCF-7 Cells (PMID 38719171)
- [[[copper(II) perchlorate results in increased abundance of Copper] which results in increased susceptibility to dehydrodieugenol] which affects cellular copper ion homeostasis] which results in increased abundance of Copper, in MCF-7 Cells (PMID 38719171)
- [[copper(II) perchlorate results in increased abundance of Copper] which results in increased susceptibility to dehydrodieugenol] which results in decreased cellular metabolic process, in MCF-7 Cells (PMID 38719171)
- [[copper(II) perchlorate results in increased abundance of Copper] which results in increased susceptibility to dehydrodieugenol] which results in decreased cellular metabolic process, in MDA-MB-231 Cells (PMID 38719171)
- [[copper(II) perchlorate results in increased abundance of Copper] which results in increased susceptibility to dehydrodieugenol] which results in decreased cellular metabolic process, in MCF-7 Cells, Spheroids, Cellular (PMID 38719171)
- [[copper(II) perchlorate results in increased abundance of Copper] which results in increased susceptibility to dehydrodieugenol] which results in decreased cellular metabolic process, in Endometrium, Cell Line, Tumor (PMID 38719171)
- [[[copper(II) perchlorate results in increased abundance of Copper] which results in increased susceptibility to dehydrodieugenol] which results in decreased cellular metabolic process] which results in increased necrotic cell death, in MCF-7 Cells, Spheroids, Cellular (PMID 38719171)
- [[copper(II) perchlorate results in increased abundance of Copper] which results in increased susceptibility to dehydrodieugenol] which results in increased necrotic cell death, in MCF-7 Cells, Spheroids, Cellular (PMID 38719171)
